Particulate Matter (part 35 of 42)
Mus musculus, Comparative Toxicogenomics Database, MeSH D052638

- [Air Pollutants results in increased abundance of Particulate Matter] which results in increased expression of ULK1 mRNA (PMID 32579111)
- [Air Pollutants results in increased abundance of Particulate Matter] which results in increased expression of ULK3 mRNA (PMID 32579111)
- [Particulate Matter results in increased abundance of Nitrates] which results in increased expression of UNC119B mRNA (PMID 35964746)
- [Air Pollutants results in increased abundance of Particulate Matter] which results in increased expression of UNC13A mRNA (PMID 32579111)
- [Vehicle Emissions results in increased abundance of Particulate Matter] which results in decreased expression of UNC13A mRNA (PMID 36246901)
- [Air Pollutants results in increased abundance of Particulate Matter] which results in increased expression of UNC13B mRNA (PMID 32579111)
- [Particulate Matter results in increased abundance of Nitrates] which results in increased expression of UNC13D mRNA (PMID 35964746)
- [Vehicle Emissions results in increased abundance of Particulate Matter] which affects the methylation of UNC45B intron (PMID 30975218)
- [Air Pollutants results in increased abundance of Particulate Matter] which results in decreased expression of UNC45BOS mRNA (PMID 29883952)
- [Particulate Matter results in increased abundance of Nitrates] which results in increased expression of UNC50 mRNA (PMID 35964746)
- [Air Pollutants results in increased abundance of Particulate Matter] which results in increased expression of UNC5A mRNA (PMID 32579111)
- [Air Pollutants results in increased abundance of Particulate Matter] which results in increased expression of UNC5C mRNA (PMID 30682754)
- [Particulate Matter results in increased abundance of Nitrates] which results in increased expression of UNC93B1 mRNA (PMID 35964746)
- [Air Pollutants results in increased abundance of Particulate Matter] which results in decreased expression of UNG mRNA (PMID 32780721)
- [Particulate Matter results in increased abundance of Nitrates] which results in increased expression of UNK mRNA (PMID 35964746)
- [Air Pollutants results in increased abundance of Particulate Matter] which results in increased expression of UPF1 mRNA (PMID 32579111)
- [Particulate Matter results in increased abundance of Nitrates] which results in increased expression of UPF1 mRNA (PMID 35964746)
- [Particulate Matter results in increased abundance of Nitrates] which results in increased expression of UPF2 mRNA (PMID 35964746)
- [Particulate Matter results in increased abundance of Nitrates] which results in increased expression of UPF3A mRNA (PMID 35964746)
- [Air Pollutants results in increased abundance of Particulate Matter] which results in decreased expression of UPP1 mRNA (PMID 29883952)
- [Air Pollutants results in increased abundance of Particulate Matter] which results in increased expression of UPP2 mRNA (PMID 29883952)
- [Particulate Matter results in increased abundance of Nitrates] which results in increased expression of UQCC2 mRNA (PMID 35964746)
- [Air Pollutants results in increased abundance of Particulate Matter] which results in increased expression of UQCRB mRNA (PMID 32579111)
- [Air Pollutants results in increased abundance of Particulate Matter] which results in increased expression of UQCRC2 mRNA (PMID 32579111)
- [Air Pollutants results in increased abundance of Particulate Matter] which results in increased expression of URB1 mRNA (PMID 32579111)
- [Particulate Matter results in increased abundance of Nitrates] which results in increased expression of URI1 mRNA (PMID 35964746)
- [Particulate Matter results in increased abundance of Nitrates] which results in increased expression of USB1 mRNA (PMID 35964746)
- [Particulate Matter results in increased abundance of Nitrates] which results in increased expression of USF1 mRNA (PMID 35964746)
- [Particulate Matter results in increased abundance of Nitrates] which results in increased expression of USF2 mRNA (PMID 35964746)
- [Air Pollutants results in increased abundance of Particulate Matter] which results in increased expression of USP13 mRNA (PMID 32579111)
- [Air Pollutants results in increased abundance of Particulate Matter] which results in increased expression of USP18 mRNA (PMID 36008994)
- [Air Pollutants results in increased abundance of Particulate Matter] which results in increased expression of USP19 mRNA (PMID 32579111)
- [Air Pollutants results in increased abundance of Particulate Matter] which results in increased expression of USP2 mRNA (PMID 32579111, 33241196)
- [Air Pollutants results in increased abundance of Particulate Matter] which results in increased expression of USP24 mRNA (PMID 32579111)
- [Particulate Matter results in increased abundance of Nitrates] which results in increased expression of USP24 mRNA (PMID 35964746)
- [Air Pollutants results in increased abundance of Particulate Matter] which results in increased expression of USP35 mRNA (PMID 32579111)
- [Air Pollutants results in increased abundance of Particulate Matter] which results in increased expression of USP36 mRNA (PMID 32579111)
- [Air Pollutants results in increased abundance of Particulate Matter] which results in decreased expression of USP46 mRNA (PMID 29883952)
- [Air Pollutants results in increased abundance of Particulate Matter] which results in increased expression of USP48 mRNA (PMID 32579111)
- [Air Pollutants results in increased abundance of Particulate Matter] which results in increased expression of USP49 mRNA (PMID 32579111)
- [Particulate Matter results in increased abundance of Nitrates] which results in increased expression of USP5 mRNA (PMID 35964746)
- [Air Pollutants results in increased abundance of Particulate Matter] which results in decreased expression of UST mRNA (PMID 29883952)
- [Particulate Matter results in increased abundance of Nitrates] which results in increased expression of UTP14A mRNA (PMID 35964746)
- [Particulate Matter results in increased abundance of Nitrates] which results in increased expression of UTP18 mRNA (PMID 35964746)
- [Air Pollutants results in increased abundance of Particulate Matter] which results in increased expression of UTP3 mRNA (PMID 32579111)
- [Particulate Matter results in increased abundance of Nitrates] which results in increased expression of UTP3 mRNA (PMID 35964746)
- [Particulate Matter results in increased abundance of Nitrates] which results in increased expression of UTP4 mRNA (PMID 35964746)
- [Particulate Matter results in increased abundance of Nitrates] which results in increased expression of UTP6 mRNA (PMID 35964746)
- [Air Pollutants results in increased abundance of Particulate Matter] which results in decreased expression of UTY mRNA (PMID 39002939)
- [Air Pollutants results in increased abundance of Particulate Matter] which results in increased expression of VAC14 mRNA (PMID 32579111)
- [Particulate Matter results in increased abundance of Nitrates] which results in increased expression of VAC14 mRNA (PMID 35964746)
- [Air Pollutants results in increased abundance of Particulate Matter] which results in increased expression of VAMP3 mRNA (PMID 32579111)
- [Particulate Matter results in increased abundance of Nitrates] which results in increased expression of VAMP8 mRNA (PMID 35964746)
- [Air Pollutants results in increased abundance of Particulate Matter] which results in increased expression of VARS1 mRNA (PMID 32579111)
- [Particulate Matter results in increased abundance of Nitrates] which results in increased expression of VARS1 mRNA (PMID 35964746)
- [Air Pollutants results in increased abundance of Particulate Matter] which results in increased expression of VARS2 mRNA (PMID 32579111)
- [Particulate Matter results in increased abundance of Nitrates] which results in increased expression of VAV1 mRNA (PMID 35964746)
- [Particulate Matter results in increased abundance of Nitrates] which results in increased expression of VAV2 mRNA (PMID 35964746)
- [Air Pollutants results in increased abundance of Particulate Matter] which results in increased expression of VCAM1 mRNA (PMID 30682754)
- [Particulate Matter co-treated with Free Radicals] results in increased expression of VCAM1 protein alternative form (PMID 38310335)
- [Smoke results in increased abundance of Particulate Matter] which results in increased expression of VCAM1 protein (PMID 34865172)
- [VCAM1 gene mutant form affects the susceptibility to Particulate Matter] which results in decreased expression of VCAM1 mRNA (PMID 21222557, 21222557)
- [Air Pollutants results in increased abundance of Particulate Matter] which results in increased expression of VCF2 mRNA (PMID 29883952)
- [VCL gene mutant form affects the susceptibility to Particulate Matter] which results in decreased expression of VCL mRNA (PMID 21222557, 21222557)
- [Particulate Matter results in increased abundance of Nitrates] which results in increased expression of VDAC1 mRNA (PMID 35964746)
- [Particulate Matter results in increased abundance of Nitrates] which results in increased expression of VDAC3 mRNA (PMID 35964746)
- [Air Pollutants results in increased abundance of Particulate Matter] which results in increased expression of VDR mRNA (PMID 34327871)
- [Particulate Matter co-treated with Vitamin D] results in increased expression of VDR protein (PMID 30698894)
- Particulate Matter results in decreased susceptibility to [VEGFA protein modified form co-treated with plerixafor] (PMID 22418586)
- [Air Pollutants results in increased abundance of Particulate Matter] which results in decreased expression of VEGFC mRNA (PMID 32579111)
- [Air Pollutants results in increased abundance of Particulate Matter] which results in increased expression of VEGFD mRNA (PMID 32579111)
- [Particulate Matter results in increased abundance of Nitrates] which results in increased expression of VEZF1 mRNA (PMID 35964746)
- [Air Pollutants results in increased abundance of Particulate Matter] which results in increased expression of VGF mRNA (PMID 32579111)
- [Air Pollutants results in increased abundance of Particulate Matter] which results in increased expression of VIM protein (PMID 33780121)
- [asarum oil results in increased abundance of Oils, Volatile] inhibits the reaction [[Ovalbumin co-treated with Particulate Matter] results in increased expression of VIM protein] (PMID 35335934)
- Dexamethasone inhibits the reaction [[Ovalbumin co-treated with Particulate Matter] results in increased expression of VIM protein] (PMID 35335934)
- [Ovalbumin co-treated with Particulate Matter] results in increased expression of VIM protein (PMID 35335934)
- [Vehicle Emissions results in increased abundance of Particulate Matter] which results in decreased expression of VIM mRNA (PMID 31568751)
- [Particulate Matter results in increased abundance of Nitrates] which results in increased expression of VIRMA mRNA (PMID 35964746)
- [Air Pollutants results in increased abundance of Particulate Matter] which results in increased expression of VIT mRNA (PMID 29883952)
- [Particulate Matter results in increased abundance of Nitrates] which results in increased expression of VMAC mRNA (PMID 35964746)
- [Air Pollutants results in increased abundance of Particulate Matter] which results in decreased expression of VMN1R148 mRNA (PMID 29883952)
- [Air Pollutants results in increased abundance of Particulate Matter] which results in increased expression of VMN1R211 mRNA (PMID 29883952)
- [Vehicle Emissions results in increased abundance of Particulate Matter] which affects the expression of VMN1R219 mRNA (PMID 36293318)
- [Vehicle Emissions results in increased abundance of Particulate Matter] which affects the expression of VMN2R34 mRNA (PMID 36293318)
- [Air Pollutants results in increased abundance of Particulate Matter] which results in decreased expression of VMN2R58 mRNA (PMID 29883952)
- [Air Pollutants results in increased abundance of Particulate Matter] which results in decreased expression of VMN2R66 mRNA (PMID 29883952)
- [Air Pollutants results in increased abundance of Particulate Matter] which results in increased expression of VMN2R75 mRNA (PMID 29883952)
- [Air Pollutants results in increased abundance of Particulate Matter] which results in increased expression of VMP1 mRNA (PMID 32579111)
- [Particulate Matter results in increased abundance of Nitrates] which results in increased expression of VPREB3 mRNA (PMID 35964746)
- [Particulate Matter results in increased abundance of Nitrates] which results in increased expression of VPS16 mRNA (PMID 35964746)
- [Particulate Matter results in increased abundance of Nitrates] which results in increased expression of VPS26C mRNA (PMID 35964746)
- [Air Pollutants results in increased abundance of Particulate Matter] which results in increased expression of VPS35 mRNA (PMID 32579111)
- [Air Pollutants results in increased abundance of Particulate Matter] which results in increased expression of VPS37B mRNA (PMID 32579111)
- [Vehicle Emissions results in increased abundance of Particulate Matter] which results in increased expression of VPS37B mRNA (PMID 31568751)
- [Air Pollutants results in increased abundance of Particulate Matter] which results in increased expression of VPS37C mRNA (PMID 32579111)
- [Particulate Matter results in increased abundance of Nitrates] which results in increased expression of VPS4A mRNA (PMID 35964746)
- [Particulate Matter results in increased abundance of Nitrates] which results in increased expression of VPS53 mRNA (PMID 35964746)
- [Air Pollutants results in increased abundance of Particulate Matter] which results in increased expression of VPS9D1 mRNA (PMID 32579111)
- [Particulate Matter results in increased abundance of Nitrates] which results in increased expression of VRK3 mRNA (PMID 35964746)
- [Air Pollutants results in increased abundance of Particulate Matter] which results in increased expression of VSIG10 mRNA (PMID 29883952)
- [Air Pollutants results in increased abundance of Particulate Matter] which results in decreased expression of VSIR mRNA (PMID 29883952, 36008994)
- [Air Pollutants results in increased abundance of Particulate Matter] which results in decreased expression of VSTM2B mRNA (PMID 29883952)
- [Air Pollutants results in increased abundance of Particulate Matter] which results in increased expression of VSTM5 mRNA (PMID 29883952)
- [VTCN1 gene mutant form affects the susceptibility to Particulate Matter] which results in increased expression of VTCN1 mRNA (PMID 21222557, 21222557)
- [Particulate Matter results in increased abundance of Nitrates] which results in increased expression of VTI1A mRNA (PMID 35964746)
- [Particulate Matter results in increased abundance of Nitrates] which results in increased expression of VTI1B mRNA (PMID 35964746)
- [Air Pollutants results in increased abundance of Particulate Matter] which results in increased expression of VWA5B2 mRNA (PMID 32579111)
- [Particulate Matter results in increased abundance of Nitrates] which results in increased expression of VWF mRNA (PMID 35964746)
- [Particulate Matter results in increased abundance of Nitrates] which results in increased expression of WARS1 mRNA (PMID 35964746)
- [Particulate Matter results in increased abundance of Nitrates] which results in increased expression of WAS mRNA (PMID 35964746)
- [Air Pollutants results in increased abundance of Particulate Matter] which results in increased expression of WASF1 mRNA (PMID 32579111)
- [Air Pollutants results in increased abundance of Particulate Matter] which results in increased expression of WASF2 mRNA (PMID 29883952)
- [Air Pollutants results in increased abundance of Particulate Matter] which results in increased expression of WASF3 mRNA (PMID 29883952)
- [Particulate Matter results in increased abundance of Nitrates] which results in increased expression of WASHC1 mRNA (PMID 35964746)
- [Air Pollutants results in increased abundance of Particulate Matter] which results in increased expression of WBP2 mRNA (PMID 32579111)
- [Particulate Matter results in increased abundance of Nitrates] which results in increased expression of WBP4 mRNA (PMID 35964746)
- [Particulate Matter results in increased abundance of Nitrates] which results in increased expression of WDFY4 mRNA (PMID 35964746)
- [Air Pollutants results in increased abundance of Particulate Matter] which results in decreased expression of WDHD1 mRNA (PMID 36008994)
- [Particulate Matter results in increased abundance of Nitrates] which results in increased expression of WDR1 mRNA (PMID 35964746)
- [Particulate Matter results in increased abundance of Nitrates] which results in increased expression of WDR13 mRNA (PMID 35964746)
- [Particulate Matter results in increased abundance of Nitrates] which results in increased expression of WDR18 mRNA (PMID 35964746)
- [Particulate Matter results in increased abundance of Nitrates] which results in increased expression of WDR33 mRNA (PMID 35964746)
- [Particulate Matter results in increased abundance of Nitrates] which results in increased expression of WDR48 mRNA (PMID 35964746)
- [Particulate Matter results in increased abundance of Nitrates] which results in increased expression of WDR55 mRNA (PMID 35964746)
- [Particulate Matter results in increased abundance of Nitrates] which results in increased expression of WDR6 mRNA (PMID 35964746)
- [Particulate Matter results in increased abundance of Nitrates] which results in increased expression of WDR74 mRNA (PMID 35964746)
- [Air Pollutants results in increased abundance of Particulate Matter] which results in increased expression of WDR81 mRNA (PMID 32579111)
- [Particulate Matter results in increased abundance of Nitrates] which results in increased expression of WDR82 mRNA (PMID 35964746)
- [Air Pollutants results in increased abundance of Particulate Matter] which results in increased expression of WDR90 mRNA (PMID 32579111)
- [Air Pollutants results in increased abundance of Particulate Matter] which results in increased expression of WDTC1 mRNA (PMID 32579111)
- [Air Pollutants results in increased abundance of Particulate Matter] which results in decreased expression of WEE1 mRNA (PMID 36008994)
- [Air Pollutants results in increased abundance of Particulate Matter] which results in increased expression of WEE1 mRNA (PMID 32780721)
- [[Air Pollutants results in increased abundance of Particulate Matter] which co-treated with Ovalbumin] results in increased expression of WFDC17 mRNA (PMID 32846909)
- [Vehicle Emissions results in increased abundance of Particulate Matter] which results in increased expression of WFDC18 mRNA (PMID 34609516)
- [Vehicle Emissions results in increased abundance of Particulate Matter] which results in decreased expression of WFDC6B mRNA (PMID 34429070)
- [Air Pollutants results in increased abundance of Particulate Matter] which results in decreased expression of WFIKKN2 mRNA (PMID 29883952)
- [Air Pollutants results in increased abundance of Particulate Matter] which results in increased expression of WHAMM mRNA (PMID 32579111)
- [Particulate Matter results in increased abundance of Nitrates] which results in increased expression of WIPF1 mRNA (PMID 35964746)
- [Air Pollutants results in increased abundance of Particulate Matter] which results in increased expression of WIPF2 mRNA (PMID 32579111)
- [Air Pollutants results in increased abundance of Particulate Matter] which results in increased expression of WIZ mRNA (PMID 32579111)
- [Air Pollutants results in increased abundance of Particulate Matter] which results in increased expression of WLS mRNA (PMID 32579111)
- [Air Pollutants results in increased abundance of Particulate Matter] which results in increased expression of WNK2 mRNA (PMID 29883952, 32579111)
- [Air Pollutants results in increased abundance of Particulate Matter] which results in decreased expression of WNK4 mRNA (PMID 29883952)
- [Air Pollutants results in increased abundance of Particulate Matter] which results in decreased expression of WNT10B mRNA (PMID 39002939)
- [Air Pollutants results in increased abundance of Particulate Matter] which results in increased expression of WRN mRNA (PMID 32579111)
- [Particulate Matter results in increased abundance of Nitrates] which results in increased expression of WRNIP1 mRNA (PMID 35964746)
- [Air Pollutants results in increased abundance of Particulate Matter] which results in decreased expression of WSB1 mRNA (PMID 32780721)
- [Air Pollutants results in increased abundance of Particulate Matter] which results in increased expression of WSCD2 mRNA (PMID 32579111)
- [Air Pollutants results in increased abundance of Particulate Matter] which results in increased expression of WWC2 mRNA (PMID 32579111)
- [Air Pollutants results in increased abundance of Particulate Matter] which results in increased expression of WWTR1 mRNA (PMID 32579111)
- [Vehicle Emissions results in increased abundance of Particulate Matter] which results in increased expression of WWTR1 mRNA (PMID 36246901)
- [Particulate Matter results in increased abundance of Nitrates] which results in increased expression of XAB2 mRNA (PMID 35964746)
- [Air Pollutants results in increased abundance of Particulate Matter] which results in increased expression of XAF1 mRNA (PMID 36008994)
- Particulate Matter inhibits the reaction [Tunicamycin results in increased splicing of XBP1 mRNA] (PMID 20554909)
- [Vehicle Emissions results in increased abundance of Particulate Matter] which results in increased expression of XIST mRNA (PMID 34429070)
- [Air Pollutants results in increased abundance of Particulate Matter] which results in increased expression of XKR7 mRNA (PMID 32579111)
- [Particulate Matter results in increased abundance of Nitrates] which results in increased expression of XKRX mRNA (PMID 35964746)
- [Particulate Matter results in increased abundance of Nitrates] which results in increased expression of XPO1 mRNA (PMID 35964746)
- [Particulate Matter results in increased abundance of Nitrates] which results in increased expression of XPO5 mRNA (PMID 35964746)
- [Air Pollutants results in increased abundance of Particulate Matter] which results in decreased expression of XPOT mRNA (PMID 29883952)
- [Air Pollutants results in increased abundance of Particulate Matter] which results in increased expression of XRCC4 mRNA (PMID 29883952)
- [Particulate Matter results in increased abundance of Nitrates] which results in increased expression of XRCC5 mRNA (PMID 35964746)
- [Vehicle Emissions results in increased abundance of Particulate Matter] which results in increased expression of XRCC5 mRNA (PMID 34429070)
- [Vehicle Emissions results in increased abundance of Particulate Matter] which results in increased expression of XYLT1 mRNA (PMID 34429070)
- [Air Pollutants results in increased abundance of Particulate Matter] which results in increased expression of XYLT2 mRNA (PMID 32579111)
- [Air Pollutants results in increased abundance of Particulate Matter] which results in increased expression of YAF2 mRNA (PMID 32579111)
- [Particulate Matter results in increased abundance of Nitrates] which results in increased expression of YAF2 mRNA (PMID 35964746)
- [Particulate Matter results in increased abundance of Nitrates] which results in increased expression of YBX1 mRNA (PMID 35964746)
- [Air Pollutants results in increased abundance of Particulate Matter] which results in increased expression of YEATS2 mRNA (PMID 32579111)
- [Particulate Matter results in increased abundance of Nitrates] which results in increased expression of YEATS4 mRNA (PMID 35964746)
- [Air Pollutants results in increased abundance of Particulate Matter] which results in increased expression of YES1 mRNA (PMID 32579111)
- [Particulate Matter results in increased abundance of Nitrates] which results in increased expression of YIF1A mRNA (PMID 35964746)
- [Particulate Matter results in increased abundance of Nitrates] which results in increased expression of YIF1B mRNA (PMID 35964746)
- [Air Pollutants results in increased abundance of Particulate Matter] which results in increased expression of YIPF4 mRNA (PMID 32579111)
- [Air Pollutants results in increased abundance of Particulate Matter] which results in increased expression of YPEL5 mRNA (PMID 32579111)
- [Particulate Matter results in increased abundance of Nitrates] which results in increased expression of YTHDF1 mRNA (PMID 35964746)
- [Air Pollutants results in increased abundance of Particulate Matter] which results in decreased expression of YTHDF2 mRNA (PMID 29883952)
- [Particulate Matter results in increased abundance of Nitrates] which results in increased expression of YTHDF2 mRNA (PMID 35964746)
- [Particulate Matter results in increased abundance of Nitrates] which results in increased expression of YWHAB mRNA (PMID 35964746)
- [Particulate Matter results in increased abundance of Nitrates] which results in increased expression of YWHAE mRNA (PMID 35964746)
- [Particulate Matter results in increased abundance of Nitrates] which results in increased expression of YWHAG mRNA (PMID 35964746)
- [Particulate Matter results in increased abundance of Nitrates] which results in increased expression of YWHAH mRNA (PMID 35964746)
- [Air Pollutants results in increased abundance of Particulate Matter] which results in increased expression of YWHAQ mRNA (PMID 32579111)
- [Particulate Matter results in increased abundance of Nitrates] which results in increased expression of YWHAQ mRNA (PMID 35964746)
- [Particulate Matter results in increased abundance of Nitrates] which results in increased expression of YWHAZ mRNA (PMID 35964746)
- [Particulate Matter results in increased abundance of Nitrates] which results in increased expression of YY1 mRNA (PMID 35964746)
- [Air Pollutants results in increased abundance of Particulate Matter] which results in increased expression of ZBED3 mRNA (PMID 32579111)
- [Air Pollutants results in increased abundance of Particulate Matter] which results in increased expression of ZBED6 mRNA (PMID 32579111)
- [Air Pollutants results in increased abundance of Particulate Matter] which results in increased expression of ZBP1 mRNA (PMID 36008994)
- [Particulate Matter results in increased abundance of Nitrates] which results in increased expression of ZBTB22 mRNA (PMID 35964746)
- [Air Pollutants results in increased abundance of Particulate Matter] which results in increased expression of ZBTB40 mRNA (PMID 32579111)
- [Air Pollutants results in increased abundance of Particulate Matter] which results in increased expression of ZBTB43 mRNA (PMID 32579111)
- [Air Pollutants results in increased abundance of Particulate Matter] which results in increased expression of ZBTB45 mRNA (PMID 32579111)
- [Air Pollutants results in increased abundance of Particulate Matter] which results in increased expression of ZBTB47 mRNA (PMID 32579111)
- [Air Pollutants results in increased abundance of Particulate Matter] which results in increased expression of ZBTB49 mRNA (PMID 32579111)
- [Air Pollutants results in increased abundance of Particulate Matter] which results in increased expression of ZBTB7A mRNA (PMID 32579111)
- [Particulate Matter results in increased abundance of Nitrates] which results in increased expression of ZBTB7A mRNA (PMID 35964746)
- [Air Pollutants results in increased abundance of Particulate Matter] which results in increased expression of ZC3H12A mRNA (PMID 36008994)
- [Air Pollutants results in increased abundance of Particulate Matter] which results in increased expression of ZC3H12C mRNA (PMID 36008994)
- [Particulate Matter results in increased abundance of Nitrates] which results in increased expression of ZC3H13 mRNA (PMID 35964746)
- [Soot results in increased abundance of Particulate Matter] which results in increased expression of ZC3H13 mRNA (PMID 37981204)
- [Particulate Matter results in increased abundance of Nitrates] which results in increased expression of ZC3H18 mRNA (PMID 35964746)
- [Air Pollutants results in increased abundance of Particulate Matter] which results in increased expression of ZC3H4 mRNA (PMID 32579111)
- [Particulate Matter results in increased abundance of Nitrates] which results in increased expression of ZCCHC10 mRNA (PMID 35964746)
- [Vehicle Emissions results in increased abundance of Particulate Matter] which results in increased expression of ZCCHC12 mRNA (PMID 34429070)
- [Air Pollutants results in increased abundance of Particulate Matter] which results in decreased expression of ZDHHC14 mRNA (PMID 36008994)
- [Air Pollutants results in increased abundance of Particulate Matter] which results in increased expression of ZDHHC18 mRNA (PMID 32579111)
- [Particulate Matter results in increased abundance of Nitrates] which results in increased expression of ZDHHC18 mRNA (PMID 35964746)
- [Air Pollutants results in increased abundance of Particulate Matter] which results in decreased expression of ZDHHC22 mRNA (PMID 29883952)
- [Air Pollutants results in increased abundance of Particulate Matter] which results in increased expression of ZDHHC22 mRNA (PMID 32579111)
- [Particulate Matter results in increased abundance of Nitrates] which results in increased expression of ZDHHC6 mRNA (PMID 35964746)
- [Air Pollutants results in increased abundance of Particulate Matter] which results in increased expression of ZDHHC8 mRNA (PMID 32579111)
- [Air Pollutants results in increased abundance of Particulate Matter] which results in increased expression of ZER1 mRNA (PMID 32579111)
- [Particulate Matter results in increased abundance of Nitrates] which results in increased expression of ZFAND3 mRNA (PMID 35964746)
